Molecular mechanism by which mechanical cues regulate YAP/TAZ
The roles of Hippo/YAP signaling pathway in physical therapy. Chunran Pan, et al. Cell Death Discov. 2024;10(NA). PMC11053014, F2

Mechanical cues, including ECM stiffness, externally applied mechanical stretch, and flow stress, control YAP/TAZ activity through Hippo dependent or independent pathways. the core kinase cascade consisting of MST1/2 and LATS1/2 responds to mechanical cues that regulate YAP/TAZ phosphorylation and localization. Mechanical cues also bypass these kinases and act through cytoplasmic and nuclear actin to regulate YAP/TAZ localization

Candidate Homo sapiens genes, from OCR of the figure and alias matching: NF2, MST1, RHOA, LATS2, LATS1
